Protoporphyrin-IX biosynthesis in Shouchella clausii (strain KSM-K16) (Alkalihalobacillus clausii)

Class: Porphyrin-containing compound metabolism

Sub-pathway: 5-aminolevulinate from L-glutamyl-tRNA(Glu)
Step 1 of 2: Glutamyl-tRNA reductase, gene hemA (ABC2632), UniProt Q5WEP3, EC 1.2.1.70
  (S)-4-amino-5-oxopentanoate + tRNA(Glu) + NADP(+) = L-glutamyl-tRNA(Glu) + NADPH + H(+) [RHEA:12344]
  Evidence for the pathway: by sequence model
Step 2 of 2: Glutamate-1-semialdehyde 2,1-aminomutase 1, gene hemL1 (ABC1318), UniProt Q5WIE9, EC 5.4.3.8
  (S)-4-amino-5-oxopentanoate = 5-aminolevulinate [RHEA:14265]
  Cofactors: pyridoxal 5'-phosphate
  Location: Cytoplasm
  Evidence for the pathway: by sequence model
Step 2 of 2: Glutamate-1-semialdehyde 2,1-aminomutase 2, gene hemL2 (ABC2627), UniProt Q5WEP8, EC 5.4.3.8
  (S)-4-amino-5-oxopentanoate = 5-aminolevulinate [RHEA:14265]
  Cofactors: pyridoxal 5'-phosphate
  Location: Cytoplasm
  Evidence for the pathway: by sequence model

Sub-pathway: coproporphyrinogen-III from 5-aminolevulinate
Step 2 of 4: Porphobilinogen deaminase, gene hemC (ABC2630), UniProt Q5WEP5, EC 2.5.1.61
  4 porphobilinogen + H2O = hydroxymethylbilane + 4 NH4(+) [RHEA:13185]
  Cofactors: dipyrromethane
  Evidence for the pathway: by sequence model
